Organisms with evidence: Solanum lycopersicum
Source: MetaCyc

Reaction steps:
1. 3-(2-methylbutanoyl)-3',4-di(3-methylbutanoyl)sucrose + acetyl-CoA => 2-acetyl-3-(2-methylbutanoyl)-3',4-di(3-methylbutanoyl)sucrose + coenzyme A (EC 2.3.1.-)
   enzyme: sucrose 3-(2-methyl)butyryl-4-isovaleroyl-3'-isovaleroyl-2-acetyltransferase [Solanum lycopersicum], encoded by ASAT4 (I6SJM2)
2. 3-dodecanoyl-3',4-di(3-methylbutanoyl)sucrose + acetyl-CoA => 2-acetyl-3-dodecanoyl-3',4-di(3-methylbutanoyl)sucrose + coenzyme A (EC 2.3.1.-)
   enzyme: sucrose 3-lauroyl-4-isovaleroyl-3'-isovaleroyl-2-acetyltransferase [Solanum lycopersicum], encoded by ASAT4 (I6SJM2)
3. 3-isobutanoyl-3',4-di(3-methylbutanoyl)sucrose + acetyl-CoA => 2-acetyl-3-isobutanoyl-3',4-di(3-methylbutanoyl)sucrose + coenzyme A (EC 2.3.1.-)
   enzyme: sucrose 3-isobutyryl-4-isovaleroyl-3'-isovaleroyl-2-acetyltransferase [Solanum lycopersicum], encoded by ASAT4 (I6SJM2)
4. 3-decanoyl-3',4-di(3-methylbutanoyl)sucrose + acetyl-CoA => 2-acetyl-3-decanoyl-3',4-di(3-methylbutanoyl)sucrose + coenzyme A (EC 2.3.1.-)
   enzyme: sucrose 3-decanoyl-4-isovaleroyl-3'-isovaleroyl-2-acetyltransferase [Solanum lycopersicum], encoded by ASAT4 (I6SJM2)

Genes (1): ASAT4

Pathway name: tetraacylsucrose biosynthesis (Solanum)

Identifier: PWY18C3-11
Pathway class: Acylsugar biosynthesis; Metabolic Clusters
Part of: superpathway of acylsucrose biosynthesis (cultivated tomato)
Linked pathways: 3-decanoyl-3',4-di(3-methylbutanoyl)sucrose -> triacylsucrose biosynthesis (Solanum); 3-isobutanoyl-3',4-di(3-methylbutanoyl)sucrose -> triacylsucrose biosynthesis (Solanum); 3-dodecanoyl-3',4-di(3-methylbutanoyl)sucrose -> triacylsucrose biosynthesis (Solanum); 3-(2-methylbutanoyl)-3',4-di(3-methylbutanoyl)sucrose -> triacylsucrose biosynthesis (Solanum)
Expected taxonomic range: Solanaceae
Expected taxonomic range: Solanaceae
